Endocytic circuitries in asymmetric cell division
Endocytosis and Signaling: Cell Logistics Shape the Eukaryotic Cell Plan. Sara Sigismund, et al. Physiol Rev. ;92(1):273-366. PMC5614474, F6

Endocytic circuitries in asymmetric cell division. A: ACDs in the Drosophila SOP lineage. The SOP lineage is shown. All divisions are asymmetric and entail directional (DELTA to NOTCH) signaling between daughter cells (depicted by red arrows). The first division (from SOP to pIIa and pIIb) is shown in detail. The plane of division with orientations is indicated. Asymmetrically partitioned molecular machinery (NUMB, AP-2, and SARA endosomes) is also shown. B: endocytosis regulates the creation of asymmetry in pIIa and pIIb cells. a: NOTCH is nonfunctional in pIIb cells, because it is internalized/degraded or because SANPODO is internalized. While the internalization of SANPODO is established, it is not clear whether NOTCH is actually preferentially/internalized degraded in the pIIb cell (indicated by a “?”). However, recent evidence in mammals indicates that NUMB might be an inhibitor of NOTCH recycling, rather than a positive modulator of internalization. Thus, in the pIIb cell, the function of NUMB may be to prevent NOTCH recycling to the PM, so favoring its degradation. b: DELTA-related events in pIIb. The E3 ligase Neuralized is asymmetrically partitioned in pIIb, allowing endocytosis of DELTA. DELTA is trafficked by epsin to a RAB11/SEC15-positive endosome (this event might be preceded by a first pass onto the PM to ”activate“ DELTA, see ). These endosomes are then directed, for cargo release, along a branched ARP2/3-dependent actin network to a microvillar-dense region of the apical membrane of the pIIb. This region has been shown to contract extensive interactions with a similar region of the pIIa cell. c: DELTA-related events in pIIa. DELTA is also internalized in the pIIa cell through a Neuralized and UB-independent mechanism. In this cell, however, the recycling to the PM is blocked and DELTA is destined to degradation, because the RAB11-positive endosomal compartment cannot form, possibly because a critical RAB11 partner (Nuclear fallout/Arfophilin 1) is inactivated by as yet unclear mechanisms. DELTA might also be internalized before mitosis of the SOP cell; in pIIb, it could be recycled to the PM, whereas in pIIa it might be destined to a degradative pathway. d: Asymmetric partitioning of SARA-endosomes. In the SOP cell, both NOTCH and DELTA are trafficked to SARA endosomes before ACD. These endosomes are then directionally transported to the nascent pIIa cell, thereby contributing to asymmetry. The described events are not necessarily ”all or none“ situations. They might occur in both cells, with a cell-specific bias in favor of one of them that is further amplified through reinforcement/extinction events that lead from a quasi-symmetric situation to the final DELTA/NOTCH asymmetry needed for directional signaling (e).

Text mining of the figure suggests these Drosophila melanogaster genes: neur, numb, Sara, Sec15, Rab11
